Regulon: CtsR regulon
Organism: Staphylococcus capitis SK14
Source: RegPrecise 3
Regulator type: Transcription factor
Regulation mode: repressor
Size: 13 genes in 6 operons
Method: comparative genomics reconstruction; positions are relative to the first gene's start codon
Biological process: Heat shock response
Effector: Heat shock
Regulator family: CtsR
Regulator locus tag: STACA0001_0513
Regulog: CtsR - Staphylococcaceae

Regulated operons:
Operon STACA0001_1994
  Site: AATCAAATTTGGTCAAT at -109 (score 4.9)
  STACA0001_1994: hypothetical protein
Operon hrcA-grpE-dnaK-dnaJ
  Site: ATTGACTTACTTTGACC at -73 (score 5.7)
  hrcA (STACA0001_1890): heat-inducible transcription repressor HrcA
  grpE (STACA0001_1891): heat shock molecular chaperone protein GrpE
  dnaK (STACA0001_1892): chaperone protein DnaK
  dnaJ (STACA0001_1893): chaperone protein DnaJ
Operon groES-groEL
  Site: ATTGACCAAATTTGATT at -86 (score 5.5)
  groES (STACA0001_1993): chaperonin GroS
  groEL (STACA0001_1992): chaperonin GroL
Operon ctsR-SA0481-SA0482-clpC
  Sites: GGTCAAAGGTGGTCATA at -53 (score 5.1); AGTCAAAGAAGGTCAAA at -30 (score 6.1)
  ctsR (STACA0001_0513): transcriptional regulator CtsR
  SA0481 (STACA0001_0512): UvrB/UvrC domain protein
  SA0482 (STACA0001_0511): putative ATP:guanido phosphotransferase
  clpC (STACA0001_0510): putative stress response-related Clp ATPas
Operon clpP
  Site: TTTGACCATTTTTGACT at -64 (score 5.9)
  clpP (STACA0001_0262): ATP-dependent protease proteolytic subunit ClpP
Operon clpB
  Site: GGTCAAAGAAAGTCAAA at -63 (score 6.1)
  clpB (STACA0001_0152): ClpB chaperone
